Reaction: H(+) [side 1] + ADP [side 1] + alpha-L-Araf-(1->5)-alpha-L-Araf-(1->5)-L-Araf [side 1] + phosphate [side 1] = ATP [side 1] + alpha-L-Araf-(1->5)-alpha-L-Araf-(1->5)-L-Araf [side 2] + H2O [side 1]
Mass and charge balanced. Transport between compartments.
Compounds:
- H(+) (MNXM1; mnx:PROTON), H, charge 1, SMILES [H+]
- ADP (MNXM40333; chebi:456216), C10H12N5O10P2, charge -3, SMILES NC1=NC=NC2=C1N=CN2[C@@H]1O[C@H](COP(=O)([O-])OP(=O)([O-])[O-])[C@@H](O)[C@H]1O
- alpha-L-Araf-(1->5)-alpha-L-Araf-(1->5)-L-Araf (MNXM735721; chebi:62781), C15H26O13, charge 0, SMILES OC[C@@H]1O[C@@H](OC[C@@H]2O[C@@H](OC[C@@H]3OC(O)[C@H](O)[C@H]3O)[C@H](O)[C@H]2O)[C@H](O)[C@H]1O
- phosphate (MNXM9; chebi:43474), HO4P, charge -2, SMILES [H]OP(=O)([O-])[O-]
- ATP (MNXM3; chebi:30616), C10H12N5O13P3, charge -4, SMILES NC1=NC=NC2=C1N=CN2[C@@H]1O[C@H](COP(=O)([O-])OP(=O)([O-])OP(=O)([O-])[O-])[C@@H](O)[C@H]1O
- H2O (WATER; mnx:WATER), H2O, charge 0, SMILES [H]O[H]

The same reaction in each source database:
- ModelSEED: H2O [inside] + ATP [inside] + L-arabinotriose [outside] = ADP [inside] + Phosphate [inside] + H+ [inside] + L-arabinotriose [inside]

Names: ATP phosphohydrolase (disaccharide-importing); 3.6.3.18-RXN.ce.metaexp.CPD-13296_CPD-13296; oligosaccharide-transporting ATPase
EC numbers: 3.6.3.18 (Transferred entry: 7.5.2.2)
Source identifiers: ModelSEED rxn18518
MetaNetX MNXR174837
